Pathway figure: Core Components of Abscisic Acid Signaling and Their Post-translational Modification
Paper: Core Components of Abscisic Acid Signaling and Their Post-translational Modification. Junsub Lim, et al. Front Plant Sci. 2022;13:895698. PMC9195418, F2
Candidate Homo sapiens genes, from OCR of the figure and alias matching: BIN2, ABI1, ABI2

Caption: Kinase-mediated post-translational modification of core components of the ABA signaling pathway. CARK1, CEPR2, TOR kinase, and AEL phosphorylate PYLs. CARK1 positively regulates ABA signaling by enhancing PYLs activity on the cytoplasm. In contrast, CEPR2 and AEL negatively regulate ABA signaling by promoting degradation of PYLs. TOR kinase also plays negative role in ABA signaling by preventing PYL activation. CEPR2 acts on PM. ABI1 and ABI2 are phosphorylated and enhanced in their phosphatase activity by PR5K2 on the PM. BIN2 and RAF10 phosphorylate SnRK2s enhancing their kinase activity on the cytoplasm and nucleus.
